Automatic matches of the figure's words to Homo sapiens gene names (unchecked): BMP2, GC, SKI, CTNNB1, RUNX2

Caption: Major signaling pathways and transcription factors in BMSCs. Factors such as alcohol, hormones, or trauma trigger an increase in SAA expression. SAA inhibits the Wnt/β-catenin signaling pathway and activates the downstream PPARγ of the MAPK signaling pathway. Stimulations with GCs and alcohol can directly reduce bone formation by inhibiting the activity of β-catenin by impeding the Wnt signaling pathway. BMP2 can phosphorylate Smad1/5/9 and drive the activation of osteogenesis and angiogenesis while inhibiting adipogenesis. However, Ski, which functions as a negative regulator through interactions with Smad proteins, can promote adipogenic differentiation. The PI3K/AKT pathway, which is influenced by alcohol stimulation, inhibits proliferation and osteogenic differentiation. These signaling pathways target crucial transcription factors such as Runx2 for osteogenesis and PPARγ and C/EBPs for adipogenesis
Paper: Recent advances in osteonecrosis of the femoral head: a focus on mesenchymal stem cells and adipocytes. Shilei Zhang, et al. J Transl Med. 2025;23(NA). PMC12108002, F2
Pathway figure: Major signaling pathways and transcription factors in BMSCs
